Automatic matches of the figure's words to Homo sapiens gene names (unchecked): PPAT, GART, TYMS, DHFR

Caption: (A) Chemical structure of L-aminopterin (top) and D-aminopterin (bottom). (B) The anti-inflammatory activity of L-aminopterin and methotrexate have been attributed to inhibition of thymidylate (red) and purine (green) de novo biosynthesis. In the de novo pathway of thymidylate (dTMP) synthesis, serine hydroxymethyltransferase (SHMT) catalyzes the conversion of serine and tetrahydrofolate polyglutamates (THF) to 5,10-CH2-THF and glycine. Thymidylate synthase (TYMS) converts 5,10-CH2-THF and deoxyuridine monophosphate (dUMP) to dihydrofolate polyglutamates (DHF) and dTMP. Dihydrofolate reductase (DHFR) completes the cycle by catalyzing the conversion of DHF to THF in an NADPH-dependent reaction. The purine, inosine monophosphate (IMP), is synthesized de novo in 10 chemical steps (shown numbered) catalyzed by six enzymes. The six enzymes are phosphoribosylpyrophosphate amidotransferase (PPAT; 1); a trifunctional enzyme composed of glycinamide ribonucleotide synthetase (GARS; 2), GAR formyltransferase (GART; 3) and aminoimidazole ribonucleotide synthetase (AIRS; 5); formylglycinamidine ribonucleotide synthase (FGAMS; 4); a bifunctional enzyme composed of carboxyaminoimidazole ribonucleotide synthase (CAIRS; 6) and succinoaminoimidazolecarboxamide ribonucleotide synthetase (SAICARS; 7); adenylosuccinate lyase (ASL; 8); and a bifunctional enzyme composed of aminoimidazolecarboxamide ribonucleotide transformylase (AICART; 9) and inosine monophosphate cyclohydrolase (IMPCH; 10). Evidence indicates that 10-formyl-7,8-dihydrofolate (10-CHO-DHF) is the predominant in vivo substrate for AICART, making AICART and TYMS the only enzymes to produce the DHFR substrate DHF . Inside the cell, L-aminopterin and methotrexate and their polyglutamate metabolites (antifol) bind with high affinity to DHFR, resulting in accumulation of DHF and depletion of the reduced folate pool. Depletion of folates, as well as the direct inhibition by antifol and DHF, have all been implicated in the inhibition of PPAT, GART, AICART and TYMS , , , . In the case of AICART, the accumulation of DHF may cause this reaction to run backwards, since AICAR is normally driven towards the biosynthesis of FAICAR and IMP by the DHFR-catalyzed reduction of DHF to THF, as the equilibrium of this step actually lies in the direction of AICAR formation .
Paper: LD-Aminopterin in the Canine Homologue of Human Atopic Dermatitis: A Randomized, Controlled Trial Reveals Dosing Factors Affecting Optimal Therapy. John A. Zebala, et al. PLoS One. 2014;9(9):e108303. PMC4177985, F1
Pathway figure: LD-Aminopterin in the Canine Homologue of Human Atopic Dermatitis: A Randomized, Controlled Trial Reveals Dosing Factors Affecting Optimal Therapy
